Prosulfocarb: biotransformation pathway (enviPath, EAWAG-SOIL)

Degradation of prosulfocarb in soil is biotic. Photochemical transformation is not an important route. The Notifier presented a pathway for degradation of prosulfocarb including microbial oxidation to prosulfocarb sulfoxide followed by rapid mineralization via a range of transient intermediates to carbon dioxide. Prosulfocarb sulfoxide reached a maximum of 7% of the applied radioactivity at 18 days in the aerobic degradation study (McGahen L. L., 1987a), and thereafter declined to 3% by 96 days. All other radiolabelled degradates which could be resolved chromatographically accounted for less than 1% of the applied radioactivity.